Physostigmine
Xeropicta derbentina, Comparative Toxicogenomics Database, MeSH D010830

Physostigmine results in decreased activity of protein:
- ACHE (PMID 18775593)
